MNXR187450: reaction in the MetaNetX namespace

Reaction: Aromatics (MNXM1101074) [side 1] = Aromatics (MNXM1101074) [side 2]
Mass and charge balanced. Transport between compartments.
Compounds:
- Aromatics (MNXM1101074; seedM:cpd36753)

The same reaction in each source database:
- ModelSEED rxn47454: Aromatics [inside] = Aromatics [outside]
